Schematic display of antitumor activity of CUDC-907 hybrid drug against prostate cancer cells
Histone Deacetylase Inhibitors as Multitarget-Directed Epi-Drugs in Blocking PI3K Oncogenic Signaling: A Polypharmacology Approach. Kasturi Ranganna, et al. Int J Mol Sci. 2020 Nov;21(21):8198. PMC7662987, F5

Schematic display of antitumor activity of CUDC-907 hybrid drug against prostate cancer cells. Synergistic anti-cancer activity of CUDC-907 is illustrated by its inhibition of HDACs activity and PI3K/Akt pathway []. Increase in histone 4 acetylation and reduced activation of PI3K/Akt confirms its dual action on HDAC and PI3K. Outcome of these effects resulted in inhibition of cell proliferation, increase in DNA damage due to downregulation of DNA damage repair response proteins, and apoptosis because of downregulation of c-myc and antiapoptotic Mcl-1 and Bcl-xL proteins, and upregulation of pro-apoptosis protein Bim (blunt end lines indicate inhibition, upward arrows indicate upregulation and downward arrows indicate downregulation of proteins).

Text mining of the figure suggests these Homo sapiens genes: MYC, WEE1, RRM2, RRM1
